Reaction: D-aspartate [side 1] + H(+) [side 1] + ADP [side 1] + phosphate [side 1] = D-aspartate [side 2] + ATP [side 1] + H2O [side 1]
Mass and charge balanced. Transport between compartments.
Compounds:
- D-aspartate (MNXM1364496; chebi:29990), C4H6NO4, charge -1, SMILES [NH3+][C@H](CC(=O)[O-])C(=O)[O-]
- H(+) (MNXM1; mnx:PROTON), H, charge 1, SMILES [H+]
- ADP (MNXM40333; chebi:456216), C10H12N5O10P2, charge -3, SMILES NC1=NC=NC2=C1N=CN2[C@@H]1O[C@H](COP(=O)([O-])OP(=O)([O-])[O-])[C@@H](O)[C@H]1O
- phosphate (MNXM9; chebi:43474), HO4P, charge -2, SMILES [H]OP(=O)([O-])[O-]
- ATP (MNXM3; chebi:30616), C10H12N5O13P3, charge -4, SMILES NC1=NC=NC2=C1N=CN2[C@@H]1O[C@H](COP(=O)([O-])OP(=O)([O-])OP(=O)([O-])[O-])[C@@H](O)[C@H]1O
- H2O (WATER; mnx:WATER), H2O, charge 0, SMILES [H]O[H]

The same reaction in each source database:
- ModelSEED: H2O [inside] + ATP [inside] + D-Aspartate [outside] = ADP [inside] + Phosphate [inside] + H+ [inside] + D-Aspartate [inside]

Names: D-Aspartate-ABC transport

Source identifiers: ModelSEED rxn05178
MetaNetX MNXR134804
